Protein processing involved in pharyngeal cartilage development and swimming behavior enabled by pmm2 Drer
Organism: Danio rerio
Type: Gene Ontology causal activity model

Activities:
1. activity of pmm2 [PMID 34784297]
   is causally upstream of or within protein N-linked glycosylation [PMID 34784297]
2. activity of pmm2 [PMID 34784297]
   is causally upstream of or within protein processing [PMID 34784297]

Gene products: pmm2